Organism: Homo sapiens
Source: UbiBrowser, known E3 ligase substrates

Substrates (1):
- ZNRF2 (zinc and ring finger 2): PMID 14561866

E3 family: RING
E3 ubiquitin ligase: ZNRF2 (zinc and ring finger 2)
